# neopinone isomerase
EC 5.3.3.24
Class: Isomerases > Intramolecular oxidoreductases > Transposing C=C bonds
Systematic name: neopinone Delta8-Delta7-isomerase
Also called: NISO (gene name)

Reaction
  neopinone = codeinone

Reactions in KEGG
  Codeinone <=> Neopinone (R05125)

Substrates
  neopinone

Products
  codeinone

Pathways
  Isoquinoline alkaloid biosynthesis (map00950)
  Metabolic pathways (map01100)
  Biosynthesis of secondary metabolites (map01110)

Comment
  The enzyme, characterized from the opium poppy (Papaver somniferum), participates in the biosynthesis of morphine. It also catalyses the isomerization of neomorphinone and morphinone.

Orthologs
  neopinone isomerase (NISO, K01828)

History
  EC 5.3.3.24 created 2022

References
  Dastmalchi M et al. Neopinone isomerase is involved in codeine and morphine biosynthesis in opium poppy. Nat Chem Biol 15:384-390 (2019) PMID:30886433
